Reaction: 10 CDP (MNXM1102191) + Dolichol phosphate, human uterine homolog (MNXM1107956) = 10 CTP (MNXM1103718) + Dolichol, human uterine homolog (MNXM7321)
Not balanced or not checked.
Compounds:
- CDP (MNXM1102191; chebi:58069), C9H12N3O11P2, charge -3, SMILES NC1=NC(=O)N([C@@H]2O[C@H](COP(=O)([O-])OP(=O)([O-])[O-])[C@@H](O)[C@H]2O)C=C1
- Dolichol phosphate, human uterine homolog (MNXM1107956; biggM:dolp_U), C25H43O4P, charge -2, SMILES CC(C)=CCC/C(C)=C/CC/C(C)=C/CC/C(C)=C\CCC(C)CCOP(=O)([O-])[O-]
- CTP (MNXM1103718; chebi:37563), C9H12N3O14P3, charge -4, SMILES NC1=NC(=O)N([C@@H]2O[C@H](COP(=O)([O-])OP(=O)([O-])OP(=O)([O-])[O-])[C@@H](O)[C@H]2O)C=C1
- Dolichol, human uterine homolog (MNXM7321; biggM:dolichol_U)

The same reaction in each source database:
- BiGG: CDP C9H12N3O11P2 + H+ + 0.1 Dolichol phosphate, human uterine homolog = CTP C9H12N3O14P3 + 0.1 Dolichol, human uterine homolog

Names: Dolichol kinase, human (uterus)

Source identifiers: BiGG DOLK_U
MetaNetX MNXR142802
